Category: gap junction
Organism: Homo sapiens
Source: Ramilowski location, location

Members (21):
GJA1, GJA3, GJA4, GJA5, GJA8, GJB1, GJB2, GJB3, GJB4, GJB5, GJB6, GJC1, GJC2, GJD2, GJD3, MIP, PANX1, PANX2, PANX3, SPECC1L, TJP1